DNM2 (dynamin 2)
Signalling relations curated in SPIKE. Organism: Homo sapiens.

Upstream: ABL1 activates (+) DNM2 by phosphorylation [ 0, PMID 19833721] [Colicelli 2010, PMID 20841568]
Interacts with: DDX39B (IP) [PMID 16169070]; SRC [PMID 15834155]; PALS2 (Y2H) [PMID 15231747]; SNX9 [PMID 15703209]; EIF3L (IP) [PMID 16169070]; AMPH [PMID 15834155]; LYN [PMID 16556602]; ITSN1 [PMID 15834155]; SH3GL2 [PMID 15834155]; MCC (Y2H) [PMID 17145710]; IL5RA [PMID 16556602]; JAK2 [PMID 16556602]; MPHOSPH6 (Y2H) [PMID 17145710]; SORBS1 (IP) [PMID 19116150]; PEF1 (Y2H) [PMID 17145710]; FNBP1 (Y2H) [PMID 15252009, 17145710]; WIPI2 (IP) [PMID 20562859]; AHSA1 [PMID 17474147]; HCK (Y2H) [PMID 17145710]; PRKAB1 (Y2H) [PMID 17145710, 17353931]; ABL1 [PMID 17474147]; PPIB (IP) [PMID 16169070, 16713569]; GRB2 [PMID 15834155]; DBNL [PMID 18453588]; MED19 (Y2H) [PMID 17145710]
Interacts with: MED29 (Y2H) [PMID 17145710]; MTTP [PMID 17474147]; ZFAND6 (IP) [PMID 16169070]; CRK [PMID 17474147]